Reaction: (3S)-3-hydroxy-3-methylglutaryl-CoA = 3-methyl-(2E)-glutaconyl-CoA + H2O
Mass and charge balanced.

The same reaction in each source database:
- BiGG: Hydroxymethylglutaryl CoA C27H39N7O20P3S = H2O H2O + 3-Methylglutaconyl-CoA
- KEGG: (S)-3-Hydroxy-3-methylglutaryl-CoA <=> 3-Methylglutaconyl-CoA + H2O
- MetaCyc: (S)-3-hydroxy-3-methylglutaryl-CoA <=> H2O + 3-methylglutaconyl-CoA
- Rhea: (3S)-3-hydroxy-3-methylglutaryl-CoA = 3-methyl-(2E)-glutaconyl-CoA + H2O
- ModelSEED: HMG-CoA = H2O + 3-Methylglutaconyl-CoA
- VMH: Water + trans-3-methylglutaconyl-CoA(5-) => Hydroxymethylglutaryl-CoA
- VMH: Hydroxymethylglutaryl-CoA => Water + trans-3-methylglutaconyl-CoA(5-)

Names: Methylglutaconyl-CoA hydratase; Methylglutaconyl-coa hydratase; (S)-3-hydroxy-3-methylglutaryl-CoA hydro-lyase (trans-3-methylglutaconyl-CoA-forming); (S)-3-Hydroxy-3-methylglutaryl-CoA hydro-lyase (trans-3-methylglutaconyl-CoA-forming); (S)-3-Hydroxy-3-methylglutaryl-CoA hydro-lyase; (S)-3-hydroxy-3-methylglutaryl-CoA hydro-lyase; 3-methylglutaconyl CoA hydratase; R02085; methylglutaconase; methylglutaconyl coenzyme A hydratase; methylglutaconyl-CoA hydratase; METHYLGLUTACONYL-COA-HYDRATASE-RXN.m; METHYLGLUTACONYL-COA-HYDRATASE-RXN; reac_498; rxn457_r
EC numbers: 4.2.1.18 (methylglutaconyl-CoA hydratase)
Source identifiers: BiGG MGCH, BiGG MGCHrm, KEGG R02085, MetaCyc METHYLGLUTACONYL-COA-HYDRATASE-RXN, Rhea 21536, ModelSEED rxn01504, ModelSEED rxn27998, ModelSEED rxn30733, ModelSEED rxn32471, VMH MGCHrm, VMH MGCOAH
MetaNetX MNXR198834
